Pathway figure: Fibroblast Growth Factor 23 and Osteoporosis: Evidence from Bench to Bedside
Paper: Fibroblast Growth Factor 23 and Osteoporosis: Evidence from Bench to Bedside. Wachiranun Sirikul, et al. Int J Mol Sci. 2022 Mar;23(5):2500. PMC8909928, F1
Candidate Homo sapiens genes, from OCR of the figure and alias matching: VDR, FGF23, CASR, PTH

Caption: FGF23 regulation and its interaction with the traditional paradigm on mineral homeostasis. FGF23 is mainly produced by osteoblasts and osteocytes, which is stimulated by calcitriol via the VDR signaling pathway and hyperphosphatemia via sensing of extracellular phosphate levels mediated by PiT2 (dominant pathway) and FGFR1c. In proximal tubular cells, FGF23 binding with the αKlotho/FGFR complex causes hypophosphatemia by inhibiting NaPi-2a and decreased calcitriol levels by suppressing the vitamin D activation process. Decreased calcitriol also reduces calcium and phosphate absorption from the GI tract. In parathyroid cells, PTH secretion is dominantly controlled by circulating calcium via CaSR, which overrides the inhibitory effect of FGF23. Increased PTH induces calcium resorption from bone and also causes hypophosphatemia by inhibiting NaPi-2a activity. Consequently, hypophosphatemia and decreased calcitriol levels will act as the negative feedback control of FGF23 production by diminishing VDR, PiT2 and FGFR1c signaling. This figure was generated with publication licensed by BioRender, Toronto, ON, Canada (Agreement number: VZ237SOI81, 19 November 2021). Abbreviations: CaSR, Calcium-sensing receptor; EP, Extracellular αKlotho; ERK1/2, Extracellular signal-regulated kinases; FL, Full-length αKlotho; FGF23, Fibroblast growth factor 23; FGFR, Fibroblast growth factor receptor; GALNT3, polypeptide N-acetyl.
